iECDH1ME8569_1439: Intracellular demand
Organism: Escherichia coli DH1
7 reactions.
The model file names no subsystems; reactions are grouped by the subsystem or pathway that their identifiers have in BiGG, VMH, KEGG or MetaCyc, so a group may be only a fragment of its pathway.

Boundary reactions, cytosol, leaves the system: P-Cresol; 5'-deoxyribose; Aminoacetaldehyde; S-Adenosyl-4-methylthio-2-oxobutanoate; (2R,4S)-2-methyl-2,3,3,4-tetrahydroxytetrahydrofuran; Oxamate.
Boundary reactions, periplasm, leaves the system: 2 3 2'3' Tetrakis beta hydroxymyristoyl D glucosaminyl 1 6 beta D glucosamine 1 4' bisphosphate.